(2E,8Z,11Z)-tetradecatrienoyl-CoA + H2O = (3S)-hydroxy-(8Z,11Z)-tetradecadienoyl-CoA
Rhea reaction RHEA:84655

Left side:
- (2E,8Z,11Z)-tetradecatrienoyl-CoA [(2E,8Z,11Z)-tetradecatrienoyl-CoA(4−)]: CHEBI:233801; formula C35H52N7O17P3S, charge -4; SMILES CC/C=C\C/C=C\CCCC/C=C/C(=O)SCCNC(=O)CCNC(=O)[C@H](O)C(C)(C)COP(=O)([O-])OP(=O)([O-])OC[C@H]1O[C@@H](n2cnc3c(N)ncnc32)[C@H](O)[C@@H]1OP(=O)([O-])[O-]
- H2O [water]: CHEBI:15377; formula H2O, charge 0; SMILES O
Right side:
- (3S)-hydroxy-(8Z,11Z)-tetradecadienoyl-CoA [(3S,8Z,11Z)-3-hydroxytetradecadienoyl-CoA(4−)]: CHEBI:233844; formula C35H54N7O18P3S, charge -4; SMILES CC/C=C\C/C=C\CCCC[C@H](O)CC(=O)SCCNC(=O)CCNC(=O)[C@H](O)C(C)(C)COP(=O)([O-])OP(=O)([O-])OC[C@H]1O[C@@H](n2cnc3c(N)ncnc32)[C@H](O)[C@@H]1OP(=O)([O-])[O-]
Reaction SMILES (left to right): CC/C=C\C/C=C\CCCC/C=C/C(=O)SCCNC(=O)CCNC(=O)[C@H](O)C(C)(C)COP(=O)([O-])OP(=O)([O-])OC[C@H]1O[C@@H](N2C=NC3=C2N=CN=C3N)[C@H](O)[C@@H]1OP(=O)([O-])[O-].[H]O[H]>>CC/C=C\C/C=C\CCCC[C@H](O)CC(=O)SCCNC(=O)CCNC(=O)[C@H](O)C(C)(C)COP(=O)([O-])OP(=O)([O-])OC[C@H]1O[C@@H](N2C=NC3=C2N=CN=C3N)[C@H](O)[C@@H]1OP(=O)([O-])[O-]
Status: preliminary, chemically balanced.
Comment: Inferred from experimental evidence in parent RHEA:78915.
Specific form of: a long-chain (3S)-3-hydroxy fatty acyl-CoA = a long-chain (2E)-enoyl-CoA + H2O (RHEA:78915)

Enzymes curated in Swiss-Prot (4 proteins, 4 organisms):
- Homo sapiens (Human): HADHA, Trifunctional enzyme subunit alpha, mitochondrial (P40939; physiological direction left-to-right; curator inference; PMID:1550553, PMID:38372965, PMID:8135828, PMID:8163672)
- Mus musculus (Mouse): Hadha, Trifunctional enzyme subunit alpha, mitochondrial (Q8BMS1; physiological direction left-to-right; by similarity)
- Rattus norvegicus (Rat): Hadha, Trifunctional enzyme subunit alpha, mitochondrial (Q64428; physiological direction left-to-right; by similarity)
- Sus scrofa (Pig): HADHA, Trifunctional enzyme subunit alpha, mitochondrial (Q29554; physiological direction left-to-right; by similarity)

Literature: PMID:26474213
